Glycan: Sda antigen
KEGG glycan G00736
Also called: (Gal)2 (GalNAc)1 (GlcNAc)1 (Neu5Ac)1

## Properties
* Mass: 1039.9
* Composition: (Gal)2 (GalNAc)1 (GlcNAc)1 (Neu5Ac)1

## Reactions
* UDP-N-acetyl-D-galactosamine + Sda antigen - related compound <=> UDP + Sda antigen (R07609, EC 2.4.1.165, 2.4.1.-)

## Classification
* Blood groups and carbohydrate antigens [br08110.html] > Sid blood group
* Glycan epitopes [br08111.html]

## Cross-references
* CCSD
* :
* 810
* 818
* 5178
* 5179
* 8835
* 14231
* 14232
* 21333
* 28988
* 29565
* 36292
* 46437
* GlyTouCan:
* G83633HB
* JCGGDB:
* JCGG-STR008261
